Pathway figure: Rewiring the microbial metabolic network for efficient utilization of mixed carbon sources
Paper: Rewiring the microbial metabolic network for efficient utilization of mixed carbon sources. Ning An, et al. J Ind Microbiol Biotechnol. 2021 Dec;48(9-10):kuab040. PMC8788776, F4

Caption: Metabolic pathways of methanol assimilation with other carbon sources. Black-colored arrows indicate the native metabolic pathways in most microbes; blue-colored arrows with blue-colored enzymes and metabolites indicate the ribulose monophosphate (RuMP) pathway; purple-colored arrows indicate the natural serine cycle; and yellow-colored arrows indicate the modified serine cycle. PPP, pentose phosphate pathway; TCA, tricarboxylic acid cycle; Mdh, methanol dehydrogenase; Hps, 3-hexulose-6-phosphate synthase; Phi, 6-phospho-3-hexuloisomerase; XylA, xylose isomerase; XylB, xylulokinase; AI, L-arabinose isomerase; RK, ribulokinase; RPE, ribulose 5-phosphate epimerase; Faldh, formaldehyde dehydrogenase; Fae, formaldehyde-activating enzyme; Mtd, NADP-dependent methylene-tetrahydromethanopterin/methylene-tetrahydrofolate dehydrogenase; Mch, N(5), N(10)-methenyltetrahydromethanopterin cyclohydrolase; Fhc, formyltransferase/hydrolase complex; Fthfl, formate THF ligase; Fch, methenyltetrahydrofolate cyclohydrolase. Metabolites: G6P, glucose 6-phosphate; H6P, hexulose 6-phosphate; F6P, fructose 6-phosphate; GAP, 3-phosphoglyceraldehyde; PEP, phosphoenolpyruvate; PYR, pyruvate; X5P, xylulose 5-phosphate.
